# BCL2/adenovirus E1B 19 kDa protein-interacting protein 2
KEGG ortholog K18448
Symbol: BNIP2

[Functional classification]
KEGG Orthology (KO) > Not Included in Pathway or Brite > Unclassified: signaling and cellular processes > Signaling proteins

[Genes in model organisms]
Homo sapiens (human): BNIPL, BNIP2
Mus musculus (house mouse): Bnip2, Bnipl
Rattus norvegicus (rat): Bnip2, Bnipl
Danio rerio (zebrafish): bnipl, bnip2

[References]
Zhou YT et al. The BNIP-2 and Cdc42GAP homology/Sec14p-like domain of BNIP-Salpha is a novel apoptosis-inducing sequence. J Biol Chem 277:7483-92 (2002) doi:10.1074/jbc.M109459200
